# Polybromo-containing BRAHMA associated proteins complex
Organism: Drosophila melanogaster
Complex Portal accession: CPX-2383
Also called: Polybromo-associated BAF complex

An ATP-dependent chromatin remodeling complex which is recruited to tissue- and lineage-specific promoters and enhancers of target genes and then alters chromatin structure. Appear to mediate the targeted action of an enhancer, mediating transcription in a pattern that is generated by enhancers close to the insertion site in multiple loci throughout the genome.

Gene Ontology: brahma complex (GO:0035060); DNA helicase activity (GO:0003678); ATP binding (GO:0005524); chromatin remodeling (GO:0006338); ATP-dependent activity, acting on DNA (GO:0008094)

Components:
- Bap170 (UniProt A1Z6M0)
- Act42A (Actin-42A, UniProt P02572)
- Act5C (Actin-5C, UniProt P10987)
- brm (Brahma chromatin-remodeling complex ATPase subunit, UniProt P25439)
- Snr1 (UniProt Q24090)
- Bap55 (UniProt Q7K012)
- polybromo (UniProt Q9VC36)
- mor (UniProt Q9VF03)
- Brd7-9 (UniProt Q9VLX2)
- e(y)3 (Supporter of activation of yellow protein, UniProt Q9VWF2)
- Bap60 (Brahma-associated protein of 60 kDa, UniProt Q9VYG2)
- Bap111 (UniProt Q9W384)

EC: 3.6.4.12
Rhea reactions: RHEA:13065
Evidence: biological system reconstruction evidence based on inference from background scientific knowledge used in manual assertion (ECO:0005547)
References: PMID 33799739, PMID 15060132